myo1eb (ZFIN:ZDB-GENE-040426-1347)
GO-CAM causal activity model. Organism: Danio rerio.

Annotated activities:
- myo1eb acts causally upstream of or within glomerulus development [PMID 23977349]
- myo1eb acts causally upstream of or within glomerular filtration [PMID 23977349]